IGHV1-2: innate immunity interactions
Curated in InnateDB. Organism: Homo sapiens.

- Complex of 103 interactors (physical association). anti bait coimmunoprecipitation, peripheral blood, PMID 22278372